MNXR107933: protein-N(pi)-phosphohistidine:sugar phosphotransferase

Reaction: Sugar + Protein N(pi)-phospho-L-histidine = Protein histidine + Sugar phosphate
Not balanced or not checked.
EC numbers: 2.7.1.69 (Transferred entry: 2.7.1.191, 2.7.1.192, 2.7.1.193, 2.7.1.194, 2.7.1.195, 2.7.1.196, 2.7.1.197, 2.7.1.198, 2.7.1.199, 2.7.1.200, 2.7.1.201, 2.7.1.202, 2.7.1.203, 2.7.1.204, 2.7.1.205, 2.7.1.206, 2.7.1.207 and 2.7.1.208)

The same reaction in each source database:
- KEGG R03076 (protein-N(pi)-phosphohistidine:sugar phosphotransferase): Protein N(pi)-phospho-L-histidine + Sugar <=> Protein histidine + Sugar phosphate
- ModelSEED rxn06305 (Protein-N(pai)-phosphohistidine:sugar N(pai)-phosphotransferase; R03076; protein-N(pi)-phosphohistidine:sugar phosphotransferase): Protein N-pros-phosphohistidine + Sugar = Protein histidine + Sugar phosphate
